MNXR197995: reaction in the MetaNetX namespace

Reaction: S-adenosyl-L-homocysteine + H(+) + methoxyneurosporene = S-adenosyl-L-methionine + 1-hydroxyneurosporene
Mass and charge balanced.
EC numbers: 2.1.1

The same reaction in each source database:
- MetaCyc RXN-10668: S-adenosyl-L-methionine + 1-hydroxyneurosporene => methoxyneurosporene + S-adenosyl-L-homocysteine + H+
